2-isopropyl-3-oxosuccinate (cpd02605) in ModelSEED biochemistry

formula C7H8O5, charge -2, mass 172.0; SMILES CC(C)[C@H](C(=O)[O-])C(=O)C(=O)[O-]; InChIKey HIIZAGQWABAMRR-BYPYZUCNSA-L

Synonyms: (2S)-2-isopropyl-3-oxosuccinate; (2S)-2-Isopropyl-3-oxosuccinate; (2S)-3-oxo-2-(propan-2-yl)butanedioate; 2-Oxo-4-methyl-3-carboxypentanoate; 3-Carboxy-4-methyl-2-oxopentanoate

KEGG C04236; MetaCyc CPD-7100; ChEBI 17214; BiGG 3c4mop

Formed in:
- NAD + 3-Isopropylmalate <=> NADH + H+ + 2-isopropyl-3-oxosuccinate (rxn03062, EC 1.1.1.85)
- 2-isopropyl-3-oxosuccinate [inside] <=> 2-isopropyl-3-oxosuccinate [outside] (rxn09800)
- 4MOP + CO => 2 H+ + 2-isopropyl-3-oxosuccinate (rxn31421)
Consumed in:
- H+ + 2-isopropyl-3-oxosuccinate => CO2 + 4MOP (rxn01208)